PPP4R3B: pathway-derived functional interactions
Reactome functional interaction network. Organism: Homo sapiens.

PPP4R3B is acted on by [expression control] BRCA1.